Disease: Lodder-Merla syndrome
KEGG disease H02895
Also called: Gnb5-related intellectual disability-cardiac arrhythmia syndrome
Category: Cardiovascular disease; Nervous system disease

Lodder-Merla syndrome is an autosomal recessive multisystem disorder caused by mutations in GNB5, which encodes the G protein beta subunit 5. Recent studies have linked GNB5 mutations to a spectrum of clinical presentations, ranging from a severe multisystem disorder including intellectual disability, early infantile developmental and epileptic encephalopathy, retinal abnormalities, and cardiac arrhythmias to a milder form characterized by language delay, attention-deficit/hyperactivity disorder, and cognitive impairment, with or without cardiac arrhythmia.

## Genes
  GNB5 (G protein subunit beta 5)

## Pathways
  GABAergic synapse (hsa04727)

## Networks
  Neuroactive ligand signaling (nt06544)

## Subgroups
  Lodder-Merla syndrome type 1 with impaired intellectual development and cardiac arrhythmia (LDMLS1)
  Lodder-Merla syndrome type 2 with developmental delay and with or without cardiac arrhythmia (LDMLS2)

## Classification
  Human diseases in ICD-11 classification > 11 Diseases of the circulatory system > Cardiac arrhythmia > BC65  Cardiac arrhythmia associated with genetic disorder
  Pathway-based classification of diseases > Signal transduction > nt06544  Neuroactive ligand signaling

## Cross-references
  ICD-11: BC65.Y
  OMIM: 617173 617182

## References
  Lodder EM et al. GNB5 Mutations Cause an Autosomal-Recessive Multisystem Syndrome with Sinus Bradycardia and Cognitive Disability. Am J Hum Genet 99:704-710 (2016) doi:10.1016/j.ajhg.2016.06.025
  Malerba N et al. A NGS-Targeted Autism/ID Panel Reveals Compound Heterozygous GNB5 Variants in a Novel Patient. Front Genet 9:626 (2018) doi:10.3389/fgene.2018.00626
